entinostat (part 7 of 13)
Homo sapiens, Comparative Toxicogenomics Database, MeSH C118739

- [NOG protein co-treated with entinostat co-treated with dorsomorphin co-treated with 4-(5-benzo(1,3)dioxol-5-yl-4-pyridin-2-yl-1H-imidazol-2-yl)benzamide] results in increased expression of KBTBD8 mRNA (PMID 27188386)
- [NOG protein co-treated with entinostat co-treated with dorsomorphin co-treated with 4-(5-benzo(1,3)dioxol-5-yl-4-pyridin-2-yl-1H-imidazol-2-yl)benzamide] results in decreased expression of KCNA1 mRNA (PMID 27188386)
- [NOG protein co-treated with entinostat co-treated with dorsomorphin co-treated with 4-(5-benzo(1,3)dioxol-5-yl-4-pyridin-2-yl-1H-imidazol-2-yl)benzamide] results in decreased expression of KCNAB1 mRNA (PMID 27188386)
- [NOG protein co-treated with entinostat co-treated with dorsomorphin co-treated with 4-(5-benzo(1,3)dioxol-5-yl-4-pyridin-2-yl-1H-imidazol-2-yl)benzamide] results in decreased expression of KCND2 mRNA (PMID 27188386)
- [NOG protein co-treated with entinostat co-treated with dorsomorphin co-treated with 4-(5-benzo(1,3)dioxol-5-yl-4-pyridin-2-yl-1H-imidazol-2-yl)benzamide] results in increased expression of KCNE3 mRNA (PMID 27188386)
- [NOG protein co-treated with entinostat co-treated with dorsomorphin co-treated with 4-(5-benzo(1,3)dioxol-5-yl-4-pyridin-2-yl-1H-imidazol-2-yl)benzamide] results in increased expression of KCNJ12 mRNA (PMID 27188386)
- [NOG protein co-treated with entinostat co-treated with dorsomorphin co-treated with 4-(5-benzo(1,3)dioxol-5-yl-4-pyridin-2-yl-1H-imidazol-2-yl)benzamide] results in decreased expression of KCNJ13 mRNA (PMID 27188386)
- [NOG protein co-treated with entinostat co-treated with dorsomorphin co-treated with 4-(5-benzo(1,3)dioxol-5-yl-4-pyridin-2-yl-1H-imidazol-2-yl)benzamide] results in decreased expression of KCNJ3 mRNA (PMID 27188386)
- [NOG protein co-treated with entinostat co-treated with dorsomorphin co-treated with 4-(5-benzo(1,3)dioxol-5-yl-4-pyridin-2-yl-1H-imidazol-2-yl)benzamide] results in increased expression of KCNK1 mRNA (PMID 27188386)
- [NOG protein co-treated with entinostat co-treated with dorsomorphin co-treated with 4-(5-benzo(1,3)dioxol-5-yl-4-pyridin-2-yl-1H-imidazol-2-yl)benzamide] results in decreased expression of KCNK10 mRNA (PMID 27188386)
- [NOG protein co-treated with entinostat co-treated with dorsomorphin co-treated with 4-(5-benzo(1,3)dioxol-5-yl-4-pyridin-2-yl-1H-imidazol-2-yl)benzamide] results in increased expression of KCNK6 mRNA (PMID 27188386)
- [NOG protein co-treated with entinostat co-treated with dorsomorphin co-treated with 4-(5-benzo(1,3)dioxol-5-yl-4-pyridin-2-yl-1H-imidazol-2-yl)benzamide] results in increased expression of KCNN2 mRNA (PMID 27188386)
- [NOG protein co-treated with entinostat co-treated with dorsomorphin co-treated with 4-(5-benzo(1,3)dioxol-5-yl-4-pyridin-2-yl-1H-imidazol-2-yl)benzamide] results in decreased expression of KCNT2 mRNA (PMID 27188386)
- [NOG protein co-treated with entinostat co-treated with dorsomorphin co-treated with 4-(5-benzo(1,3)dioxol-5-yl-4-pyridin-2-yl-1H-imidazol-2-yl)benzamide] results in increased expression of KCTD12 mRNA (PMID 27188386)
- [NOG protein co-treated with entinostat co-treated with dorsomorphin co-treated with 4-(5-benzo(1,3)dioxol-5-yl-4-pyridin-2-yl-1H-imidazol-2-yl)benzamide] results in increased expression of KCTD14 mRNA (PMID 27188386)
- [NOG protein co-treated with entinostat co-treated with dorsomorphin co-treated with 4-(5-benzo(1,3)dioxol-5-yl-4-pyridin-2-yl-1H-imidazol-2-yl)benzamide] results in decreased expression of KDM6B mRNA (PMID 27188386)
- [NOG protein co-treated with entinostat co-treated with dorsomorphin co-treated with 4-(5-benzo(1,3)dioxol-5-yl-4-pyridin-2-yl-1H-imidazol-2-yl)benzamide] results in increased expression of KDR mRNA (PMID 27188386)
- [NOG protein co-treated with entinostat co-treated with dorsomorphin co-treated with 4-(5-benzo(1,3)dioxol-5-yl-4-pyridin-2-yl-1H-imidazol-2-yl)benzamide] results in increased expression of KIAA0040 mRNA (PMID 27188386)
- [NOG protein co-treated with entinostat co-treated with dorsomorphin co-treated with 4-(5-benzo(1,3)dioxol-5-yl-4-pyridin-2-yl-1H-imidazol-2-yl)benzamide] results in increased expression of KIAA1217 mRNA (PMID 27188386)
- [NOG protein co-treated with entinostat co-treated with dorsomorphin co-treated with 4-(5-benzo(1,3)dioxol-5-yl-4-pyridin-2-yl-1H-imidazol-2-yl)benzamide] results in decreased expression of KIF15 mRNA (PMID 27188386)
- [NOG protein co-treated with entinostat co-treated with dorsomorphin co-treated with 4-(5-benzo(1,3)dioxol-5-yl-4-pyridin-2-yl-1H-imidazol-2-yl)benzamide] results in increased expression of KIF1A mRNA (PMID 27188386)
- [NOG protein co-treated with entinostat co-treated with dorsomorphin co-treated with 4-(5-benzo(1,3)dioxol-5-yl-4-pyridin-2-yl-1H-imidazol-2-yl)benzamide] results in decreased expression of KIF28P mRNA (PMID 27188386)
- [NOG protein co-treated with entinostat co-treated with dorsomorphin co-treated with 4-(5-benzo(1,3)dioxol-5-yl-4-pyridin-2-yl-1H-imidazol-2-yl)benzamide] results in decreased expression of KIRREL1 mRNA (PMID 27188386)
- [NOG protein co-treated with entinostat co-treated with dorsomorphin co-treated with 4-(5-benzo(1,3)dioxol-5-yl-4-pyridin-2-yl-1H-imidazol-2-yl)benzamide] results in increased expression of KISS1R mRNA (PMID 27188386)
- [NOG protein co-treated with entinostat co-treated with dorsomorphin co-treated with 4-(5-benzo(1,3)dioxol-5-yl-4-pyridin-2-yl-1H-imidazol-2-yl)benzamide] results in increased expression of KIT mRNA (PMID 27188386)
- [NOG protein co-treated with entinostat co-treated with dorsomorphin co-treated with 4-(5-benzo(1,3)dioxol-5-yl-4-pyridin-2-yl-1H-imidazol-2-yl)benzamide] results in increased expression of KITLG mRNA (PMID 27188386)
- [NOG protein co-treated with entinostat co-treated with dorsomorphin co-treated with 4-(5-benzo(1,3)dioxol-5-yl-4-pyridin-2-yl-1H-imidazol-2-yl)benzamide] results in decreased expression of KIZ mRNA (PMID 27188386)
- [NOG protein co-treated with entinostat co-treated with dorsomorphin co-treated with 4-(5-benzo(1,3)dioxol-5-yl-4-pyridin-2-yl-1H-imidazol-2-yl)benzamide] results in increased expression of KLF15 mRNA (PMID 27188386)
- [NOG protein co-treated with entinostat co-treated with dorsomorphin co-treated with 4-(5-benzo(1,3)dioxol-5-yl-4-pyridin-2-yl-1H-imidazol-2-yl)benzamide] results in decreased expression of KLF3-AS1 mRNA (PMID 27188386)
- [NOG protein co-treated with entinostat co-treated with dorsomorphin co-treated with 4-(5-benzo(1,3)dioxol-5-yl-4-pyridin-2-yl-1H-imidazol-2-yl)benzamide] results in increased expression of KLF4 mRNA (PMID 27188386)
- [NOG protein co-treated with entinostat co-treated with dorsomorphin co-treated with 4-(5-benzo(1,3)dioxol-5-yl-4-pyridin-2-yl-1H-imidazol-2-yl)benzamide] results in increased expression of KLF9 mRNA (PMID 27188386)
- [NOG protein co-treated with entinostat co-treated with dorsomorphin co-treated with 4-(5-benzo(1,3)dioxol-5-yl-4-pyridin-2-yl-1H-imidazol-2-yl)benzamide] results in increased expression of KLHDC7A mRNA (PMID 27188386)
- [NOG protein co-treated with entinostat co-treated with dorsomorphin co-treated with 4-(5-benzo(1,3)dioxol-5-yl-4-pyridin-2-yl-1H-imidazol-2-yl)benzamide] results in decreased expression of KLHDC8A mRNA (PMID 27188386)
- [NOG protein co-treated with entinostat co-treated with dorsomorphin co-treated with 4-(5-benzo(1,3)dioxol-5-yl-4-pyridin-2-yl-1H-imidazol-2-yl)benzamide] results in increased expression of KLHL14 mRNA (PMID 27188386)
- [NOG protein co-treated with entinostat co-treated with dorsomorphin co-treated with 4-(5-benzo(1,3)dioxol-5-yl-4-pyridin-2-yl-1H-imidazol-2-yl)benzamide] results in increased expression of KLHL18 mRNA (PMID 27188386)
- [NOG protein co-treated with entinostat co-treated with dorsomorphin co-treated with 4-(5-benzo(1,3)dioxol-5-yl-4-pyridin-2-yl-1H-imidazol-2-yl)benzamide] results in increased expression of KLK10 mRNA (PMID 27188386)
- [NOG protein co-treated with entinostat co-treated with dorsomorphin co-treated with 4-(5-benzo(1,3)dioxol-5-yl-4-pyridin-2-yl-1H-imidazol-2-yl)benzamide] results in increased expression of KLK8 mRNA (PMID 27188386)
- [NOG protein co-treated with entinostat co-treated with dorsomorphin co-treated with 4-(5-benzo(1,3)dioxol-5-yl-4-pyridin-2-yl-1H-imidazol-2-yl)benzamide] results in increased expression of KLKB1 mRNA (PMID 27188386)
- [NOG protein co-treated with entinostat co-treated with dorsomorphin co-treated with 4-(5-benzo(1,3)dioxol-5-yl-4-pyridin-2-yl-1H-imidazol-2-yl)benzamide] results in increased expression of KLRG2 mRNA (PMID 27188386)
- [NOG protein co-treated with entinostat co-treated with dorsomorphin co-treated with 4-(5-benzo(1,3)dioxol-5-yl-4-pyridin-2-yl-1H-imidazol-2-yl)benzamide] results in increased expression of KREMEN1 mRNA (PMID 27188386)
- [NOG protein co-treated with entinostat co-treated with dorsomorphin co-treated with 4-(5-benzo(1,3)dioxol-5-yl-4-pyridin-2-yl-1H-imidazol-2-yl)benzamide] results in increased expression of KRT18 mRNA (PMID 27188386)
- [NOG protein co-treated with entinostat co-treated with dorsomorphin co-treated with 4-(5-benzo(1,3)dioxol-5-yl-4-pyridin-2-yl-1H-imidazol-2-yl)benzamide] results in increased expression of KRT7 mRNA (PMID 27188386)
- [NOG protein co-treated with entinostat co-treated with dorsomorphin co-treated with 4-(5-benzo(1,3)dioxol-5-yl-4-pyridin-2-yl-1H-imidazol-2-yl)benzamide] results in increased expression of KRT8 mRNA (PMID 27188386)
- [NOG protein co-treated with entinostat co-treated with dorsomorphin co-treated with 4-(5-benzo(1,3)dioxol-5-yl-4-pyridin-2-yl-1H-imidazol-2-yl)benzamide] results in increased expression of L1CAM mRNA (PMID 27188386)
- [NOG protein co-treated with entinostat co-treated with dorsomorphin co-treated with 4-(5-benzo(1,3)dioxol-5-yl-4-pyridin-2-yl-1H-imidazol-2-yl)benzamide] results in increased expression of L1TD1 mRNA (PMID 27188386)
- [NOG protein co-treated with entinostat co-treated with dorsomorphin co-treated with 4-(5-benzo(1,3)dioxol-5-yl-4-pyridin-2-yl-1H-imidazol-2-yl)benzamide] results in increased expression of LACC1 mRNA (PMID 27188386)
- [NOG protein co-treated with entinostat co-treated with dorsomorphin co-treated with 4-(5-benzo(1,3)dioxol-5-yl-4-pyridin-2-yl-1H-imidazol-2-yl)benzamide] results in increased expression of LACTB mRNA (PMID 27188386)
- [NOG protein co-treated with entinostat co-treated with dorsomorphin co-treated with 4-(5-benzo(1,3)dioxol-5-yl-4-pyridin-2-yl-1H-imidazol-2-yl)benzamide] results in increased expression of LAMC3 mRNA (PMID 27188386)
- [NOG protein co-treated with entinostat co-treated with dorsomorphin co-treated with 4-(5-benzo(1,3)dioxol-5-yl-4-pyridin-2-yl-1H-imidazol-2-yl)benzamide] results in increased expression of LAMP2 mRNA (PMID 27188386)
- [NOG protein co-treated with entinostat co-treated with dorsomorphin co-treated with 4-(5-benzo(1,3)dioxol-5-yl-4-pyridin-2-yl-1H-imidazol-2-yl)benzamide] results in increased expression of LARP4 mRNA (PMID 27188386)
- [NOG protein co-treated with entinostat co-treated with dorsomorphin co-treated with 4-(5-benzo(1,3)dioxol-5-yl-4-pyridin-2-yl-1H-imidazol-2-yl)benzamide] results in increased expression of LARP7 mRNA (PMID 27188386)
- [NOG protein co-treated with entinostat co-treated with dorsomorphin co-treated with 4-(5-benzo(1,3)dioxol-5-yl-4-pyridin-2-yl-1H-imidazol-2-yl)benzamide] results in increased expression of LAYN mRNA (PMID 27188386)
- [NOG protein co-treated with entinostat co-treated with dorsomorphin co-treated with 4-(5-benzo(1,3)dioxol-5-yl-4-pyridin-2-yl-1H-imidazol-2-yl)benzamide] results in decreased expression of LCA5 mRNA (PMID 27188386)
- [NOG protein co-treated with entinostat co-treated with dorsomorphin co-treated with 4-(5-benzo(1,3)dioxol-5-yl-4-pyridin-2-yl-1H-imidazol-2-yl)benzamide] results in increased expression of LCK mRNA (PMID 27188386)
- [NOG protein co-treated with entinostat co-treated with dorsomorphin co-treated with 4-(5-benzo(1,3)dioxol-5-yl-4-pyridin-2-yl-1H-imidazol-2-yl)benzamide] results in decreased expression of LCTL mRNA (PMID 27188386)
- [NOG protein co-treated with entinostat co-treated with dorsomorphin co-treated with 4-(5-benzo(1,3)dioxol-5-yl-4-pyridin-2-yl-1H-imidazol-2-yl)benzamide] results in increased expression of LDHD mRNA (PMID 27188386)
- [NOG protein co-treated with entinostat co-treated with dorsomorphin co-treated with 4-(5-benzo(1,3)dioxol-5-yl-4-pyridin-2-yl-1H-imidazol-2-yl)benzamide] results in increased expression of LDLRAP1 mRNA (PMID 27188386)
- [NOG protein co-treated with entinostat co-treated with dorsomorphin co-treated with 4-(5-benzo(1,3)dioxol-5-yl-4-pyridin-2-yl-1H-imidazol-2-yl)benzamide] results in decreased expression of LEMD1 mRNA (PMID 27188386)
- [NOG protein co-treated with entinostat co-treated with dorsomorphin co-treated with 4-(5-benzo(1,3)dioxol-5-yl-4-pyridin-2-yl-1H-imidazol-2-yl)benzamide] results in increased expression of LGALS3 mRNA (PMID 27188386)
- [NOG protein co-treated with entinostat co-treated with dorsomorphin co-treated with 4-(5-benzo(1,3)dioxol-5-yl-4-pyridin-2-yl-1H-imidazol-2-yl)benzamide] results in decreased expression of LGR5 mRNA (PMID 27188386)
- [NOG protein co-treated with entinostat co-treated with dorsomorphin co-treated with 4-(5-benzo(1,3)dioxol-5-yl-4-pyridin-2-yl-1H-imidazol-2-yl)benzamide] results in increased expression of LHFPL6 mRNA (PMID 27188386)
- [NOG protein co-treated with entinostat co-treated with dorsomorphin co-treated with 4-(5-benzo(1,3)dioxol-5-yl-4-pyridin-2-yl-1H-imidazol-2-yl)benzamide] results in decreased expression of LHX2 mRNA (PMID 27188386)
- [NOG protein co-treated with entinostat co-treated with dorsomorphin co-treated with 4-(5-benzo(1,3)dioxol-5-yl-4-pyridin-2-yl-1H-imidazol-2-yl)benzamide] results in increased expression of LHX8 mRNA (PMID 27188386)
- [NOG protein co-treated with entinostat co-treated with dorsomorphin co-treated with 4-(5-benzo(1,3)dioxol-5-yl-4-pyridin-2-yl-1H-imidazol-2-yl)benzamide] results in increased expression of LIFR mRNA (PMID 27188386)
- [NOG protein co-treated with entinostat co-treated with dorsomorphin co-treated with 4-(5-benzo(1,3)dioxol-5-yl-4-pyridin-2-yl-1H-imidazol-2-yl)benzamide] results in decreased expression of LIM2 mRNA (PMID 27188386)
- [NOG protein co-treated with entinostat co-treated with dorsomorphin co-treated with 4-(5-benzo(1,3)dioxol-5-yl-4-pyridin-2-yl-1H-imidazol-2-yl)benzamide] results in increased expression of LINC00173 mRNA (PMID 27188386)
- [NOG protein co-treated with entinostat co-treated with dorsomorphin co-treated with 4-(5-benzo(1,3)dioxol-5-yl-4-pyridin-2-yl-1H-imidazol-2-yl)benzamide] results in increased expression of LINC00491 mRNA (PMID 27188386)
- [NOG protein co-treated with entinostat co-treated with dorsomorphin co-treated with 4-(5-benzo(1,3)dioxol-5-yl-4-pyridin-2-yl-1H-imidazol-2-yl)benzamide] results in decreased expression of LINC00515 mRNA (PMID 27188386)
- [NOG protein co-treated with entinostat co-treated with dorsomorphin co-treated with 4-(5-benzo(1,3)dioxol-5-yl-4-pyridin-2-yl-1H-imidazol-2-yl)benzamide] results in decreased expression of LINC00648 mRNA (PMID 27188386)
- [NOG protein co-treated with entinostat co-treated with dorsomorphin co-treated with 4-(5-benzo(1,3)dioxol-5-yl-4-pyridin-2-yl-1H-imidazol-2-yl)benzamide] results in increased expression of LINC00698 mRNA (PMID 27188386)
- [NOG protein co-treated with entinostat co-treated with dorsomorphin co-treated with 4-(5-benzo(1,3)dioxol-5-yl-4-pyridin-2-yl-1H-imidazol-2-yl)benzamide] results in increased expression of LINC00992 mRNA (PMID 27188386)
- [NOG protein co-treated with entinostat co-treated with dorsomorphin co-treated with 4-(5-benzo(1,3)dioxol-5-yl-4-pyridin-2-yl-1H-imidazol-2-yl)benzamide] results in increased expression of LINC01503 mRNA (PMID 27188386)
- [NOG protein co-treated with entinostat co-treated with dorsomorphin co-treated with 4-(5-benzo(1,3)dioxol-5-yl-4-pyridin-2-yl-1H-imidazol-2-yl)benzamide] results in increased expression of LITAF mRNA (PMID 27188386)
- [NOG protein co-treated with entinostat co-treated with dorsomorphin co-treated with 4-(5-benzo(1,3)dioxol-5-yl-4-pyridin-2-yl-1H-imidazol-2-yl)benzamide] results in decreased expression of LIX1 mRNA (PMID 27188386)
- [NOG protein co-treated with entinostat co-treated with dorsomorphin co-treated with 4-(5-benzo(1,3)dioxol-5-yl-4-pyridin-2-yl-1H-imidazol-2-yl)benzamide] results in decreased expression of LMAN1 mRNA (PMID 27188386)
- [NOG protein co-treated with entinostat co-treated with dorsomorphin co-treated with 4-(5-benzo(1,3)dioxol-5-yl-4-pyridin-2-yl-1H-imidazol-2-yl)benzamide] results in decreased expression of LMO3 mRNA (PMID 27188386)
- [NOG protein co-treated with entinostat co-treated with dorsomorphin co-treated with 4-(5-benzo(1,3)dioxol-5-yl-4-pyridin-2-yl-1H-imidazol-2-yl)benzamide] results in decreased expression of LMO4 mRNA (PMID 27188386)
- [NOG protein co-treated with entinostat co-treated with dorsomorphin co-treated with 4-(5-benzo(1,3)dioxol-5-yl-4-pyridin-2-yl-1H-imidazol-2-yl)benzamide] results in increased expression of LMO7 mRNA (PMID 27188386)
- [NOG protein co-treated with entinostat co-treated with dorsomorphin co-treated with 4-(5-benzo(1,3)dioxol-5-yl-4-pyridin-2-yl-1H-imidazol-2-yl)benzamide] results in decreased expression of LNPK mRNA (PMID 27188386)
- [NOG protein co-treated with entinostat co-treated with dorsomorphin co-treated with 4-(5-benzo(1,3)dioxol-5-yl-4-pyridin-2-yl-1H-imidazol-2-yl)benzamide] results in increased expression of LNX1 mRNA (PMID 27188386)
- [NOG protein co-treated with entinostat co-treated with dorsomorphin co-treated with 4-(5-benzo(1,3)dioxol-5-yl-4-pyridin-2-yl-1H-imidazol-2-yl)benzamide] results in increased expression of LPAR3 mRNA (PMID 27188386)
- [NOG protein co-treated with entinostat co-treated with dorsomorphin co-treated with 4-(5-benzo(1,3)dioxol-5-yl-4-pyridin-2-yl-1H-imidazol-2-yl)benzamide] results in decreased expression of LPCAT4 mRNA (PMID 27188386)
- [NOG protein co-treated with entinostat co-treated with dorsomorphin co-treated with 4-(5-benzo(1,3)dioxol-5-yl-4-pyridin-2-yl-1H-imidazol-2-yl)benzamide] results in increased expression of LPGAT1 mRNA (PMID 27188386)
- [NOG protein co-treated with entinostat co-treated with dorsomorphin co-treated with 4-(5-benzo(1,3)dioxol-5-yl-4-pyridin-2-yl-1H-imidazol-2-yl)benzamide] results in decreased expression of LPIN1 mRNA (PMID 27188386)
- [NOG protein co-treated with entinostat co-treated with dorsomorphin co-treated with 4-(5-benzo(1,3)dioxol-5-yl-4-pyridin-2-yl-1H-imidazol-2-yl)benzamide] results in decreased expression of LRATD1 mRNA (PMID 27188386)
- [NOG protein co-treated with entinostat co-treated with dorsomorphin co-treated with 4-(5-benzo(1,3)dioxol-5-yl-4-pyridin-2-yl-1H-imidazol-2-yl)benzamide] results in decreased expression of LRP12 mRNA (PMID 27188386)
- [NOG protein co-treated with entinostat co-treated with dorsomorphin co-treated with 4-(5-benzo(1,3)dioxol-5-yl-4-pyridin-2-yl-1H-imidazol-2-yl)benzamide] results in decreased expression of LRP2 mRNA (PMID 27188386)
- [NOG protein co-treated with entinostat co-treated with dorsomorphin co-treated with 4-(5-benzo(1,3)dioxol-5-yl-4-pyridin-2-yl-1H-imidazol-2-yl)benzamide] results in increased expression of LRRC17 mRNA (PMID 27188386)
- [NOG protein co-treated with entinostat co-treated with dorsomorphin co-treated with 4-(5-benzo(1,3)dioxol-5-yl-4-pyridin-2-yl-1H-imidazol-2-yl)benzamide] results in decreased expression of LRRC3B mRNA (PMID 27188386)
- [NOG protein co-treated with entinostat co-treated with dorsomorphin co-treated with 4-(5-benzo(1,3)dioxol-5-yl-4-pyridin-2-yl-1H-imidazol-2-yl)benzamide] results in decreased expression of LRRC4 mRNA (PMID 27188386)
- [NOG protein co-treated with entinostat co-treated with dorsomorphin co-treated with 4-(5-benzo(1,3)dioxol-5-yl-4-pyridin-2-yl-1H-imidazol-2-yl)benzamide] results in decreased expression of LRRC55 mRNA (PMID 27188386)
- [NOG protein co-treated with entinostat co-treated with dorsomorphin co-treated with 4-(5-benzo(1,3)dioxol-5-yl-4-pyridin-2-yl-1H-imidazol-2-yl)benzamide] results in decreased expression of LRRC8B mRNA (PMID 27188386)
- [NOG protein co-treated with entinostat co-treated with dorsomorphin co-treated with 4-(5-benzo(1,3)dioxol-5-yl-4-pyridin-2-yl-1H-imidazol-2-yl)benzamide] results in decreased expression of LRRC8C mRNA (PMID 27188386)
- [NOG protein co-treated with entinostat co-treated with dorsomorphin co-treated with 4-(5-benzo(1,3)dioxol-5-yl-4-pyridin-2-yl-1H-imidazol-2-yl)benzamide] results in increased expression of LRRC8E mRNA (PMID 27188386)
- [NOG protein co-treated with entinostat co-treated with dorsomorphin co-treated with 4-(5-benzo(1,3)dioxol-5-yl-4-pyridin-2-yl-1H-imidazol-2-yl)benzamide] results in increased expression of LRRFIP1 mRNA (PMID 27188386)
- [NOG protein co-treated with entinostat co-treated with dorsomorphin co-treated with 4-(5-benzo(1,3)dioxol-5-yl-4-pyridin-2-yl-1H-imidazol-2-yl)benzamide] results in increased expression of LRRK1 mRNA (PMID 27188386)
- [NOG protein co-treated with entinostat co-treated with dorsomorphin co-treated with 4-(5-benzo(1,3)dioxol-5-yl-4-pyridin-2-yl-1H-imidazol-2-yl)benzamide] results in increased expression of LRRN3 mRNA (PMID 27188386)
- [NOG protein co-treated with entinostat co-treated with dorsomorphin co-treated with 4-(5-benzo(1,3)dioxol-5-yl-4-pyridin-2-yl-1H-imidazol-2-yl)benzamide] results in decreased expression of LSAMP mRNA (PMID 27188386)
- [NOG protein co-treated with entinostat co-treated with dorsomorphin co-treated with 4-(5-benzo(1,3)dioxol-5-yl-4-pyridin-2-yl-1H-imidazol-2-yl)benzamide] results in decreased expression of LSM8 mRNA (PMID 27188386)
- [NOG protein co-treated with entinostat co-treated with dorsomorphin co-treated with 4-(5-benzo(1,3)dioxol-5-yl-4-pyridin-2-yl-1H-imidazol-2-yl)benzamide] results in increased expression of LY75 mRNA (PMID 27188386)
- [NOG protein co-treated with entinostat co-treated with dorsomorphin co-treated with 4-(5-benzo(1,3)dioxol-5-yl-4-pyridin-2-yl-1H-imidazol-2-yl)benzamide] results in increased expression of LYN mRNA (PMID 27188386)
- [NOG protein co-treated with entinostat co-treated with dorsomorphin co-treated with 4-(5-benzo(1,3)dioxol-5-yl-4-pyridin-2-yl-1H-imidazol-2-yl)benzamide] results in increased expression of LYPD3 mRNA (PMID 27188386)
- [NOG protein co-treated with entinostat co-treated with dorsomorphin co-treated with 4-(5-benzo(1,3)dioxol-5-yl-4-pyridin-2-yl-1H-imidazol-2-yl)benzamide] results in increased expression of LYZL6 mRNA (PMID 27188386)
- [NOG protein co-treated with entinostat co-treated with dorsomorphin co-treated with 4-(5-benzo(1,3)dioxol-5-yl-4-pyridin-2-yl-1H-imidazol-2-yl)benzamide] results in increased expression of LZTS1 mRNA (PMID 27188386)
- [NOG protein co-treated with entinostat co-treated with dorsomorphin co-treated with 4-(5-benzo(1,3)dioxol-5-yl-4-pyridin-2-yl-1H-imidazol-2-yl)benzamide] results in decreased expression of MAB21L2 mRNA (PMID 27188386)
- [NOG protein co-treated with entinostat co-treated with dorsomorphin co-treated with 4-(5-benzo(1,3)dioxol-5-yl-4-pyridin-2-yl-1H-imidazol-2-yl)benzamide] results in increased expression of MACC1 mRNA (PMID 27188386)
- [NOG protein co-treated with entinostat co-treated with dorsomorphin co-treated with 4-(5-benzo(1,3)dioxol-5-yl-4-pyridin-2-yl-1H-imidazol-2-yl)benzamide] results in decreased expression of MACROD2 mRNA (PMID 27188386)
- [NOG protein co-treated with entinostat co-treated with dorsomorphin co-treated with 4-(5-benzo(1,3)dioxol-5-yl-4-pyridin-2-yl-1H-imidazol-2-yl)benzamide] results in decreased expression of MACROH2A1 mRNA (PMID 27188386)
- [NOG protein co-treated with entinostat co-treated with dorsomorphin co-treated with 4-(5-benzo(1,3)dioxol-5-yl-4-pyridin-2-yl-1H-imidazol-2-yl)benzamide] results in decreased expression of MACROH2A2 mRNA (PMID 27188386)
- [NOG protein co-treated with entinostat co-treated with dorsomorphin co-treated with 4-(5-benzo(1,3)dioxol-5-yl-4-pyridin-2-yl-1H-imidazol-2-yl)benzamide] affects the expression of MADCAM1 mRNA (PMID 27188386)
- entinostat affects the reaction [Decitabine affects the expression of MAGEA9 mRNA] (PMID 17290406)
- entinostat affects the reaction [Decitabine affects the expression of MAGEA9 protein] (PMID 17290406)
- [NOG protein co-treated with entinostat co-treated with dorsomorphin co-treated with 4-(5-benzo(1,3)dioxol-5-yl-4-pyridin-2-yl-1H-imidazol-2-yl)benzamide] results in decreased expression of MAGI3 mRNA (PMID 27188386)
- [NOG protein co-treated with entinostat co-treated with dorsomorphin co-treated with 4-(5-benzo(1,3)dioxol-5-yl-4-pyridin-2-yl-1H-imidazol-2-yl)benzamide] results in decreased expression of MAK mRNA (PMID 27188386)
- [NOG protein co-treated with entinostat co-treated with dorsomorphin co-treated with 4-(5-benzo(1,3)dioxol-5-yl-4-pyridin-2-yl-1H-imidazol-2-yl)benzamide] results in increased expression of MAL2 mRNA (PMID 27188386)
- [NOG protein co-treated with entinostat co-treated with dorsomorphin co-treated with 4-(5-benzo(1,3)dioxol-5-yl-4-pyridin-2-yl-1H-imidazol-2-yl)benzamide] results in decreased expression of MAMDC2 mRNA (PMID 27188386)
- [NOG protein co-treated with entinostat co-treated with dorsomorphin co-treated with 4-(5-benzo(1,3)dioxol-5-yl-4-pyridin-2-yl-1H-imidazol-2-yl)benzamide] results in decreased expression of MAML2 mRNA (PMID 27188386)
- [NOG protein co-treated with entinostat co-treated with dorsomorphin co-treated with 4-(5-benzo(1,3)dioxol-5-yl-4-pyridin-2-yl-1H-imidazol-2-yl)benzamide] results in decreased expression of MAN2A2 mRNA (PMID 27188386)
- [NOG protein co-treated with entinostat co-treated with dorsomorphin co-treated with 4-(5-benzo(1,3)dioxol-5-yl-4-pyridin-2-yl-1H-imidazol-2-yl)benzamide] results in increased expression of MAOA mRNA (PMID 27188386)
- [NOG protein co-treated with entinostat co-treated with dorsomorphin co-treated with 4-(5-benzo(1,3)dioxol-5-yl-4-pyridin-2-yl-1H-imidazol-2-yl)benzamide] results in decreased expression of MAP3K2 mRNA (PMID 27188386)
- [NOG protein co-treated with entinostat co-treated with dorsomorphin co-treated with 4-(5-benzo(1,3)dioxol-5-yl-4-pyridin-2-yl-1H-imidazol-2-yl)benzamide] results in decreased expression of MAP3K20 mRNA (PMID 27188386)
- [NOG protein co-treated with entinostat co-treated with dorsomorphin co-treated with 4-(5-benzo(1,3)dioxol-5-yl-4-pyridin-2-yl-1H-imidazol-2-yl)benzamide] results in increased expression of MAP3K21 mRNA (PMID 27188386)
- [NOG protein co-treated with entinostat co-treated with dorsomorphin co-treated with 4-(5-benzo(1,3)dioxol-5-yl-4-pyridin-2-yl-1H-imidazol-2-yl)benzamide] results in increased expression of MAP3K5 mRNA (PMID 27188386)
- [NOG protein co-treated with entinostat co-treated with dorsomorphin co-treated with 4-(5-benzo(1,3)dioxol-5-yl-4-pyridin-2-yl-1H-imidazol-2-yl)benzamide] results in decreased expression of MAPK10 mRNA (PMID 27188386)
- [NOG protein co-treated with entinostat co-treated with dorsomorphin co-treated with 4-(5-benzo(1,3)dioxol-5-yl-4-pyridin-2-yl-1H-imidazol-2-yl)benzamide] results in increased expression of MAPK13 mRNA (PMID 27188386)
- [3-(4-methylphenylsulfonyl)-2-propenenitrile co-treated with entinostat] results in increased phosphorylation of and results in increased activity of MAPK8 protein (PMID 15964800)
- [NOG protein co-treated with entinostat co-treated with dorsomorphin co-treated with 4-(5-benzo(1,3)dioxol-5-yl-4-pyridin-2-yl-1H-imidazol-2-yl)benzamide] results in decreased expression of MAPRE2 mRNA (PMID 27188386)
- [NOG protein co-treated with entinostat co-treated with dorsomorphin co-treated with 4-(5-benzo(1,3)dioxol-5-yl-4-pyridin-2-yl-1H-imidazol-2-yl)benzamide] results in increased expression of MARCHF3 mRNA (PMID 27188386)
- [NOG protein co-treated with entinostat co-treated with dorsomorphin co-treated with 4-(5-benzo(1,3)dioxol-5-yl-4-pyridin-2-yl-1H-imidazol-2-yl)benzamide] results in increased expression of MARVELD3 mRNA (PMID 27188386)
- [NOG protein co-treated with entinostat co-treated with dorsomorphin co-treated with 4-(5-benzo(1,3)dioxol-5-yl-4-pyridin-2-yl-1H-imidazol-2-yl)benzamide] results in increased expression of MATN2 mRNA (PMID 27188386)
- [NOG protein co-treated with entinostat co-treated with dorsomorphin co-treated with 4-(5-benzo(1,3)dioxol-5-yl-4-pyridin-2-yl-1H-imidazol-2-yl)benzamide] results in increased expression of MATN3 mRNA (PMID 27188386)
